Enoylglutaryl-[acp] methyl ester (cpd31064) in ModelSEED biochemistry

formula C6H7O3RS, charge 0, mass 0.0; SMILES *SC(=O)/C=C/CC(=O)OC

Synonyms: Enoylglutaryl-[acyl-carrier protein] methyl ester

KEGG C20374

Formed in:
- 3-Hydroxyglutaryl-[acp] methyl ester <=> H2O + Enoylglutaryl-[acp] methyl ester (rxn40016)
Consumed in:
- NADPH + H+ + Enoylglutaryl-[acp] methyl ester <=> NADP + Glutaryl-[acp] methyl ester (rxn40017)